Reaction: H2O + Glucobrassicin <-> D-Glucose + Sulfate + 3-Indoleacetonitrile + Sulfur (SABIO-RK)